Organism: Homo sapiens
Type: enzyme
EC: 2.3.2.27
Location: Nucleus; Nucleus; PML body
General function: Involved in protein binding
Specific function: Functions as an E3 ubiquitin-protein ligase and as an E3 SUMO1-protein ligase. Probable tumor suppressor involved in cell growth, cell proliferation and apoptosis that regulates TP53 stability through ubiquitin-dependent degradation. May regulate chromatin modification through sumoylation of several chromatin modification-associated proteins. May be involved in DNA damage- induced cell death through IKBKE sumoylation
Domains: zf-C3HC4 (PF00097)

## Associated metabolites
Adenosine monophosphate; Pyrophosphate; Adenosine triphosphate; Phosphate

## Gene Ontology
Function: cation binding; ion binding; metal ion binding; binding; protein binding; transition metal ion binding; zinc ion binding

## References
PMID 15489334, PMID 18669648, PMID 19690332, PMID 18691976, PMID 15302935, PMID 17081983, PMID 19413330, PMID 15164053, PMID 19007248, PMID 15247280, PMID 19473992, PMID 10352183, PMID 11278651, PMID 10415337, PMID 12083797, PMID 14516784, PMID 15364129, PMID 15107820, PMID 16122737, PMID 15735665, PMID 17924349, PMID 17803295, PMID 19053840, PMID 18077445, PMID 20188669

Protein: E3 ubiquitin-protein ligase Topors (gene TOPORS, UniProt Q9NS56, HMDBP09258, locus 9p21); also called SUMO1-protein E3 ligase Topors, Topoisomerase I-binding RING finger protein, Topoisomerase I-binding arginine/serine-rich protein, Tumor suppressor p53-binding protein 3, p53-binding protein 3, p53BP3